Regulon: DasR regulon
Organism: Arthrobacter aurescens TC1
Source: RegPrecise 3
Regulator type: Transcription factor
Regulation mode: repressor
Size: 8 genes in 5 operons
Method: comparative genomics reconstruction; positions are relative to the first gene's start codon
Biological process: N-acetylglucosamine utilization
Effector: Glucosamine-6-phosphate
Regulator family: GntR/Others
Regulator locus tag: AAur_2211, AAur_2055
Regulog: DasR - Micrococcineae

Regulated operons:
Operon nagT-nagU-nagV-hex
  Sites: AAAGGACTAGACCAAA at -183 (score 4.1); CTAGGTATAGACCAAA at -160 (score 4)
  nagT (AAur_4092): N-Acetyl-D-glucosamine ABC transport system, sugar-binding protein
  nagU (AAur_4091): N-Acetyl-D-glucosamine ABC transport system, permease protein 1
  nagV (AAur_4090): N-Acetyl-D-glucosamine ABC transport system, permease protein 2
  hex (AAur_4089): Beta-hexosaminidase (EC 3.2.1.52)
Operon nagK2
  Sites: ATTGGTCTATGCCAAT at -281 (score 4.6); GTTGGTCTAAACCAAT at -257 (score 5.1)
  nagK2 (AAur_2054): Predicted N-acetylglucosamine kinase, glucokinase-like (EC 2.7.1.59)
Operon dasR
  Sites: ATTGGTTTAGACCAAC at -38 (score 5.1); ATTGGCATAGACCAAT at -14 (score 4.6)
  dasR (AAur_2055): Transcriptional regulator of N-Acetylglucosamine utilization, GntR family
Operon ptsH
  Site: GGAGGTCTAGACCAGT at -14 (score 5)
  ptsH (AAur_2212): Phosphotransferase system, phosphocarrier protein HPr
Operon dasR
  Site: ACTGGTCTAGACCTCC at -65 (score 5)
  dasR (AAur_2211): Transcriptional regulator of N-Acetylglucosamine utilization, GntR family
